bis-2-(5-phenylacetamido-1,2,4-thiadiazol-2-yl)ethyl sulfide
Homo sapiens, Comparative Toxicogenomics Database, MeSH C523193

Effects on cell and tissue processes:
- bis-2-(5-phenylacetamido-1,2,4-thiadiazol-2-yl)ethyl sulfide results in increased negative regulation of cell population proliferation, in Mammary Glands, Human, Cell Line, Tumor (PMID 31040181)
